Protein complexes predicted from mass spectrometry experiments, hu.MAP 3.0, confidence level 4 of 6 (1 is the highest)
Organism: Homo sapiens
Each line gives the genes, then the name.

ANKRD33B, HPCAL1, NCALD, MAP3K9, HPCA, MAP3K10, SSX1 -> Complex 09731.1
TSPAN11, POMC, ULBP1 -> Complex 09732.1
TMUB2, LRRC59, RNF185 -> Complex 09733.1
CNGA4, ABCA7 -> Complex 09734.1
NEBL, KDM5C, LASP1, USP34, ZNF764 -> Complex 09735.1
DPEP1, CYB561, TMEM258, STEAP3, GOLM2, STEAP2, GPR137, GBA2 -> Complex 09736.1
CDC42BPA, LURAP1L, CDC42BPB -> Complex 09737.1
PPM1B, HEATR5A, SNX27, FEZ2 -> Complex 09738.1
LZTS3, RBP1, H2BC26, H2BC13, CFDP1 -> Complex 09739.1
ABT1, DDX49 -> Complex 09740.1
GSN, TMOD3 -> Complex 09741.1
TOMM40, CYP2C9, CYP2C18, CYP2C19, SLC75A1 -> Complex 09742.1
FOXS1, IGFBP5, PPP2R2A, PPP2R2D, FBXL16, SERTAD1 -> Complex 09743.1
KCNN4, TSPAN14, TSPAN17, TM2D1 -> Complex 09744.1
TMEM183A, AASDHPPT -> Complex 09745.1
PIM1, DDX6, PNRC1, EDC4, PRAG1, DCP2, DCP1B, EDC3, DCP1A -> Complex 09746.1
ATP1B1, ATP1A3, NDRG3 -> Complex 09747.1
SCAMP3, LMNB1, TMPO -> Complex 09748.1
LIFR, OSMR, KCNJ15, TMEM204 -> Complex 09749.1
TMEM131L, ACSL3, PFKM, PCID2, DHRS13 -> Complex 09750.1
DDAH1, PLS1, PTGR1, STING1 -> Complex 09751.1
RHOD, KRAS, RHOC, C1orf198, DAAM1 -> Complex 09752.1
GCAT, MICB, EARS2, RSAD1 -> Complex 09753.1
DDX5, CAPRIN1, FOCAD, KIAA0408, AKR7L, CCDC124, LSG1, AVEN, NOB1 -> Complex 09754.1
CCDC85C, PPP1R11, RASSF7, PPP1R8, CCDC85B, CNST, ZFYVE16, LMTK2, KIF18A, PPP1R13B -> Complex 09755.1
RING1, PCGF3, BCORL1, BCOR, YAF2, RYBP, KDM2B, MORC4, RNF2, PCGF1, PCGF6, ACTL8, FBRS -> Complex 09756.1
TYW1B, MINK1, TNIK -> Complex 09757.1
RAMP2, SLC25A42, MTFMT -> Complex 09758.1
CEBPB, ATF4, TBC1D25 -> Complex 09759.1
GYG2, STBD1, PPP1R3D, PYGL, PYGB, PYGM, GYS1, AGL, GYG1, GYS2, GBE1, PPP1R3F, PPP1R3B, NANOS1, PPP1R3C -> Complex 09760.1
PDHX, PDHA1, DLAT, PDHB, STAT5B, FOXD4, PDK1, PDK2, PDK3, FOXD4L1 -> Complex 09761.1
GPC5, HSPG2 -> Complex 09762.1
FAAH, ATP2A1, DDOST, TEX2, ATP2A3, B3GALT6, OSTC -> Complex 09763.1
CLIC3, PAN2, PAN3 -> Complex 09764.1
SPIN4, SPIN3, YRDC, SPIN2B, SPINDOC, XPNPEP1, CGGBP1, SPIN1 -> Complex 09765.1
MCPH1, CRACR2A, DUSP15 -> Complex 09766.1
IL17RC, DISP1, RNF167 -> Complex 09767.1
RYK, PCDH1, ADGRA3, RAET1E, SECTM1, ADGRA2, ULBP2 -> Complex 09768.1
KLRC3, TMEM62, HERC3 -> Complex 09769.1
ZNF76, MEMO1 -> Complex 09770.1
